Reaction: 4alpha-formyl-5alpha-cholest-8-en-3beta-ol (MNXM1103809) + NADP(+) (MNXM5) + 2 H2O (WATER) = H(+) (MNXM1) + 4alpha-hydroxymethyl-5alpha-cholest-8-en-3beta-ol (MNXM726097) + O2 (MNXM735438) + NADPH (MNXM738702)
Mass and charge balanced.

The same reaction in each source database:
- BiGG: 2 H2O H2O + Nicotinamide adenine dinucleotide phosphate + 4Alpha-Formyl-5Alpha-Cholesta-8-En-3Beta-Ol = H+ + Nicotinamide adenine dinucleotide phosphate - reduced + O2 O2 + 4Alpha-Hydroxymethyl-5Alpha-Cholesta-8-En-3Beta-Ol
- ModelSEED: NADPH + O2 + H+ + 4alpha-hydroxymethyl-5alpha-cholesta-8-en-3beta-ol = 2 H2O + NADP + 4alpha-formyl-5alpha-cholesta-8-en-3beta-ol

Names: Methylsterol Monooxygenase; RXN66-21.c.metaexp.NADP_NADPH; RXN66-21.e.metaexp.NADP_NADPH; RXN66-21.r.metaexp.NADP_NADPH
EC numbers: 1.14.13.72 (Transferred entry: 1.14.18.9)
Source identifiers: BiGG HMR_1549, ModelSEED rxn37487, ModelSEED rxn37489, ModelSEED rxn37491
MetaNetX MNXR190410
